A drug

## Properties
  Formula: C82H103ClN18O16. (C2H4O2)n. xH2O

## Efficacy
  Antineoplastic, Gonadotropin-releasing hormone receptor antagonist

## Targets
  GNRHR

## Pathways of the targets
  Neuroactive ligand-receptor interaction (hsa04080)
  GnRH signaling pathway (hsa04912)

Name of this drug: Degarelix acetate (USAN)
KEGG drug D08635
Also called: Degarelix acetate hydrate

## Classification
  Anatomical Therapeutic Chemical (ATC) classification > L ANTINEOPLASTIC AND IMMUNOMODULATING AGENTS > L02 ENDOCRINE THERAPY > L02B HORMONE ANTAGONISTS AND RELATED AGENTS > L02BX Other hormone antagonists and related agents > L02BX02 Degarelix
  Target-based classification of drugs > G Protein-coupled receptors > Rhodopsin family > Gonadotropin-releasing hormone > GNRHR
  New drug approvals in Europe [br08329.html] > European public assessment reports (EPAR) authorised medicine

## Comment
  pituitary hormone-release inhibiting peptide
  Treatment of prostate cancer
  ATC code: L02BX02
  Chemical structure group: DG00736
  Product (DG00736): D09400<JP/US>

## Cross-references
  CAS: 934246-14-7
  PubChem: 124490302
  LigandBox: D08635
